Pathway figure: Bifunctional salvage pathway for two distinct S-adenosylmethionine byproducts that is widespread in bacteria, including pathogenic Escherichia coli
Paper: A bifunctional salvage pathway for two distinct S-adenosylmethionine byproducts that is widespread in bacteria, including pathogenic Escherichia coli. Justin A. North, et al. Mol Microbiol. ;113(5):923-937. PMC7237333, F2

Caption: Other known methionine salvage pathways. MTA metabolism is initiated by phosphorylases (MtnP), nucleosidases (MtnN), kinases (MtnK), and isomerases (MtnA), homologous to DHAP shunt enzymes with 5-methylthioribulose-1-phosphate as a common intermediate. Some organisms such as P. aeruginosa and M. jannaschii employ an MTA deaminase (MtaD) and 5’-methylthioinsoine phosphorylase (MtiP) (; ; ; ). A) MTA-isoprenoid shunt from R. rubrum in which a methylthio-glutathione intermediate is reduced to release methanethiol (CH3SH) by the proposed gamma-glutamyl cycle as the immediate precursor to methionine (; ; ; ). B) Universal methionine salvage pathway and variations thereof (; ). C) RubisCO-dependent MTA metabolism pathway from R. rubrum (; ). Protein designations and EC numbers are provided where available.
